Reaction: Cholesterol + Oleoyl-CoA <-> Coenzyme A + Cholesteryl oleate (SABIO-RK)
MetaNetX Reaction: MNXR172740

Homo sapiens: sterol O-acyltransferase (EC 2.3.1.26), SOAT2 (O75908). Source: A selective ACAT-1 inhibitor, K-604, suppresses fatty streak lesions in fat-fed hamsters without affecting plasma cholesterol levels (PMID 16820149).
  Cholesterol + Oleoyl-CoA => Coenzyme A + Cholesteryl oleate; rate law Michaelis-Menten; recombinant; pH 7.8, 37 °C; Vmax 6.667e-08 mol s^-1 g^-1, concentration(Oleoyl-CoA) 2.5e-06 to 3e-05 M, Km(Oleoyl-CoA) 9.99e-06 M
  Cholesterol + Oleoyl-CoA => Coenzyme A + Cholesteryl oleate; inhibited by 2-[4-[2-(1H-Benzimidazol-2-ylsulfanyl)ethyl]piperazin-1-yl]-N-[6-methyl-2,4-bis(methylsulfanyl)pyridin-3-yl]acetamide
  Oleoyl-CoA + Cholesterol => Cholesteryl oleate + Coenzyme A; inhibited by Avasimibe
Homo sapiens: sterol O-acyltransferase (EC 2.3.1.26), SOAT1 (P35610). Source: Role of the N-terminal hydrophilic domain of acyl-coenzyme A:cholesterol acyltransferase 1 on the enzyme's quaternary structure and catalytic efficiency (PMID 11888294).
  Cholesterol + Oleoyl-CoA => Coenzyme A + Cholesteryl oleate; rate law Hill Cooperativity; recombinant; pH 7.8, 37 °C; S_half(Oleoyl-CoA) 7.2e-06 M, Hill coefficient(Oleoyl-CoA) 2.51 to 2.75, concentration(Cholesterol) 0.0016 M, concentration(Oleoyl-CoA) 0 to 0.00025 M
  Oleoyl-CoA + Cholesterol => Coenzyme A + Cholesteryl oleate
  Cholesterol + Oleoyl-CoA => Coenzyme A + Cholesteryl oleate
Homo sapiens: sterol O-acyltransferase (EC 2.3.1.26), SOAT1 (P35610). Source: A selective ACAT-1 inhibitor, K-604, suppresses fatty streak lesions in fat-fed hamsters without affecting plasma cholesterol levels (PMID 16820149).
  Cholesterol + Oleoyl-CoA => Coenzyme A + Cholesteryl oleate; rate law Michaelis-Menten; recombinant; pH 7.8, 37 °C; Km(Oleoyl-CoA) 4.62e-06 M, Vmax 3.633e-07 mol s^-1 g^-1, concentration(Oleoyl-CoA) 4.5e-07 to 5e-05 M
  Oleoyl-CoA + Cholesterol => Cholesteryl oleate + Coenzyme A; inhibited by 2-[4-[2-(1H-Benzimidazol-2-ylsulfanyl)ethyl]piperazin-1-yl]-N-[6-methyl-2,4-bis(methylsulfanyl)pyridin-3-yl]acetamide; rate law Competitive inhibition; recombinant; pH 7.8, 37 °C; concentration(2-[4-[2-(1H-Benzimidazol-2-ylsulfanyl)ethyl]piperazin-1-yl]-N-[6-methyl-2,4-bis(methylsulfanyl)pyridin-3-yl]acetamide) 0 to 1e-06 M, Ki(2-[4-[2-(1H-Benzimidazol-2-ylsulfanyl)ethyl]piperazin-1-yl]-N-[6-methyl-2,4-bis(methylsulfanyl)pyridin-3-yl]acetamide) 3.78e-07 M
  Oleoyl-CoA + Cholesterol => Cholesteryl oleate + Coenzyme A; inhibited by 2-[4-[2-(1H-Benzimidazol-2-ylsulfanyl)ethyl]piperazin-1-yl]-N-[6-methyl-2,4-bis(methylsulfanyl)pyridin-3-yl]acetamide
  Cholesterol + Oleoyl-CoA => Cholesteryl oleate + Coenzyme A; inhibited by Avasimibe
  Cholesterol + Oleoyl-CoA => Coenzyme A + Cholesteryl oleate; tissue macrophage; inhibited by 2-[4-[2-(1H-Benzimidazol-2-ylsulfanyl)ethyl]piperazin-1-yl]-N-[6-methyl-2,4-bis(methylsulfanyl)pyridin-3-yl]acetamide
Homo sapiens: sterol O-acyltransferase (EC 2.3.1.26), SOAT1 (P35610). Source: Structural basis for catalysis and substrate specificity of human ACAT1 (PMID 32433614).
  Cholesterol + Oleoyl-CoA => Cholesteryl oleate + Coenzyme A; rate law Michaelis-Menten; recombinant; 22 °C; Vmax 2.052e-06 ± 2.317e-07 mol s^-1 g^-1, concentration(Cholesterol) 0.012 M, Km(Oleoyl-CoA) 3.12e-05 ± 6.7e-06 M, concentration(Oleoyl-CoA) 0 to 8e-05 M, concentration(unknown compound) 0.06 mg/ml